Relations of Homo sapiens SLC5A4 in HumanCyc, through Pathway Commons
The pairs below are inferred automatically from reactions and complexes. Any citations are for those, not for the pair itself.

SLC5A4 catalyses a step that follows the step catalysed by ATP1A1 [PMID 1415574, 2430951, 2477373, 2559024, 2838329, 8798450 and 14 more]; ATP1A2 [PMID 1415574, 2430951, 2477373, 2559024, 2838329, 8798450 and 14 more]; ATP1A3 [PMID 1415574, 2430951, 2477373, 2559024, 2838329, 8798450 and 14 more]; ATP1A4 [PMID 1415574, 2430951, 2477373, 2559024, 2838329, 8798450 and 14 more]; ATP1B1 [PMID 1415574, 2430951, 2477373, 2559024, 2838329, 8798450 and 14 more]; ATP1B2 [PMID 1415574, 2430951, 2477373, 2559024, 2838329, 8798450 and 14 more]; ATP1B3 [PMID 1415574, 2430951, 2477373, 2559024, 2838329, 8798450 and 14 more]; FXYD2 [PMID 1415574, 2430951, 2477373, 2559024, 2838329, 8798450 and 14 more]; NKAIN1; NKAIN2; NKAIN3; NKAIN4; SLC24A2; SLC24A3; SLC24A4; SLC24A5; SLC8A1; SLC8A2.
SLC5A4 catalyses a step that precedes the step catalysed by ATP1A1 [PMID 1415574, 2430951, 2477373, 2559024, 2838329, 8798450 and 14 more]; ATP1A2 [PMID 1415574, 2430951, 2477373, 2559024, 2838329, 8798450 and 14 more]; ATP1A3 [PMID 1415574, 2430951, 2477373, 2559024, 2838329, 8798450 and 14 more]; ATP1A4 [PMID 1415574, 2430951, 2477373, 2559024, 2838329, 8798450 and 14 more]; ATP1B1 [PMID 1415574, 2430951, 2477373, 2559024, 2838329, 8798450 and 14 more]; ATP1B2 [PMID 1415574, 2430951, 2477373, 2559024, 2838329, 8798450 and 14 more]; ATP1B3 [PMID 1415574, 2430951, 2477373, 2559024, 2838329, 8798450 and 14 more]; FXYD2 [PMID 1415574, 2430951, 2477373, 2559024, 2838329, 8798450 and 14 more]; NKAIN1; NKAIN2; NKAIN3; NKAIN4; SLC24A2; SLC24A3; SLC24A4; SLC24A5 [PMID 1415574, 11133510, 12590146, 12885248, 14614622, 15607332 and 4 more]; SLC8A1; SLC8A2.
SLC5A4 controls transport of the chemical D-glucose; sodium(1+) [PMID 1415574, 11133510, 12590146, 12885248, 14614622, 15607332 and 1 more].